A mathematical model

Compartments: compartemnt 1 (size 1)

Species
- IR: initial 10; fixed
- IRins: initial 0; fixed
- IRp: initial 0; fixed
- IRip: initial 0; fixed
- IRi: initial 0; fixed
- IRS: initial 10; fixed
- IRSip: initial 0; fixed
- X: initial 10; fixed
- Xp: initial 0; fixed
- V1a: initial 2.6549; fixed
- V1b: initial 0; fixed
- V1c: initial 0; fixed
- V1d: initial 0; fixed
- V1e: initial 0; fixed
- V1g: initial 0; fixed
- v1r: symbol V1r; initial 0; fixed
- V2: initial 0; fixed
- Vm2: initial 0; fixed
- V3: initial 0; fixed
- Vm3: initial 0; fixed
- simXp: symbol simXP; initial 0; fixed
- intamount: initial 0; fixed
- measIRp: initial 0; fixed
- measdoublestep: initial 0; fixed
- measanna: initial 0; fixed
- measdosR: initial 0; fixed

Rules and equations
- intamount = (IRi + IRip) / 10
- measIRp = ky1 * (IRp + IRip)
- measdosR = kyDosR * IRSip
- measanna = kyanna * IRSip
- measdoublestep = ky2 * IRSip
- V1a = k1a * ins * IR + k1abasic * IR
- V1b = k1b * IRins
- V1c = k1c * IRins
- V1d = k1d * IRp
- V1e = IRip * (k1e + k1f * Xp) / (1 + Xp)
- V1g = k1g * IRp
- V1r = k1r * IRi
- V2 = k21 * (IRp + k22 * IRip) * IRS
- Vm2 = km2 * IRSip
- V3 = k3 * X * IRSip
- Vm3 = km3 * Xp
- simXP = Xp
- d(IR)/dt = -V1a + V1b + V1r + V1g
- d(IRins)/dt = V1a - V1b - V1c
- d(IRp)/dt = V1c - V1d - V1g
- d(IRip)/dt = V1d - V1e
- d(IRi)/dt = V1e - V1r
- d(IRS)/dt = -V2 + Vm2
- d(IRSip)/dt = V2 - Vm2
- d(X)/dt = -V3 + Vm3
- d(Xp)/dt = V3 - Vm3

Parameters
k1a = 0.389288; k1abasic = 0.0124527; k1b = 0.0200022; k1e = 4.38334e-05; k1f = 20.0726; k1g = 286.699; k1r = 3.63278; k21 = 1.67225; k22 = 0.0363816; km2 = 32.5942; k3 = 1.62866; km3 = 0.113107
ky1 = 152.963; ky2 = 8936.22; kyanna = 16760.1; kyDosR = 13740.4; ins = 0.65; k1c = 0.363517; k1d = 1580.68

Events
- initial ins: when time = 0, set ins = 1.2
- ins addition: when time >= 4, set ins = 10

This is Brannmark2010_InsulinSignalling_Mifamodel (BioModels BIOMD0000000343, file BIOMD0000000343_withevent.xml).

Publication: PMID 20421297

This model is from the article:
Mass and information feedbacks through receptor endocytosis govern insulin signaling as revealed using a parameter-free modeling framework.
Brannmark C, Palmer R, Glad ST, Cedersund G, Stralfors P. J Biol Chem.2010 Jun 25;285(26):20171-9. 20421297,
Abstract:
Insulin and other hormones control target cells through a network of signal-mediating molecules. Such networks are extremely complex due to multiple feedback loops in combination with redundancy, shared signal mediators, and cross-talk between signal pathways. We present a novel framework that integrates experimental work and mathematical modeling to quantitatively characterize the role and relation between co-existing submechanisms in complex signaling networks. The approach is independent of knowing or uniquely estimating model parameters because it only relies on (i) rejections and (ii) core predictions (uniquely identified properties in unidentifiable models). The power of our approach is demonstrated through numerous iterations between experiments, model-based data analyses, and theoretical predictions to characterize the relative role of co-existing feedbacks governing insulin signaling. We examined phosphorylation of the insulin receptor and insulin receptor substrate! -1 and endocytosis of the receptor in response to various different experimental perturbations in primary human adipocytes. The analysis revealed that receptor endocytosis is necessary for two identified feedback mechanisms involving mass and information transfer, respectively. Experimental findings indicate that interfering with the feedback may substantially increase overall signaling strength, suggesting novel therapeutic targets for insulin resistance and type 2 diabetes. Because the central observations are present in other signaling networks, our results may indicate a general mechanism in hormonal control.